Automatic matches of the figure's words to Homo sapiens gene names (unchecked): DPYS, DPYD, UMPS, DUT, NME1, NME2, TK1, RRM1, RRM2, UNG, FH, DHFR, FPGS, TYMS, GGH, TP53, MTHFR, NFKB1, FDXR

Caption: 5-Fuorouracil drug pathway demonstrating the interaction of multiple gene products. Genes discussed in this review are shown in bold. The official Human Genome Organization gene nomenclature is used. Common or alternative names for each gene can be found at http://pharmacogenetics.wustl.edu.
Paper: Cancer pharmacogenetics. S Marsh, et al. Br J Cancer. 2004 Jan 12;90(1):8-11. PMC2395337, F1
Pathway figure: 5-Fuorouracil drug pathway demonstrating the interaction of multiple gene products
